Kinase: CHEK2 (checkpoint kinase 2)
Organism: Homo sapiens
Source: PhosphoSitePlus kinase-substrate dataset
Notation: residue and position, then seven residues on each side, with modifiable residues in lower case

Substrates (35):
- REV3L (REV3 like, DNA directed polymerase zeta catalytic subunit): S1075 ENIKRTLsFRKKRSH in DUF4683 (in vitro)
- BDNF (brain derived neurotrophic factor): T62 GLTSLADtFEHVIEE (in vivo)
- LATS2 (large tumor suppressor kinase 2): S446 HILHPVKsVRVLRPE (in vitro); S408 PVPSRTNsFNSHQPR (in vitro); S380 ATLARRDsLQKPGLE (in vitro); S172 TPVtRRPsFEGTGDS (in vitro)
- TTK (TTK protein kinase): T288 sPDCDVktDDsVVPC (in vivo and in vitro)
- E2F3 (E2F transcription factor 3): S124 PALGrGGsGGGGGPP (in vitro)
- AATF (apoptosis antagonizing transcription factor): S510 KKVDRKAsKGRKLRF in TRAUB (in vitro); S143 SKKSRSHsAktPGFs (in vitro); S477 ELIERkTsSLDPNDQ in TRAUB (in vitro)
- SIAH2 (siah E3 ubiquitin protein ligase 2): S68 GGGAGPVsPQHHELT (in vivo); T119 PTCRGALtPSIRNLA (in vivo); T26 PPPQPQHtPsPAAPP (in vivo); S28 PQPQHtPsPAAPPAA (in vivo and in vitro)
- TRIM28 (tripartite motif containing 28): S473 sGVkRsRsGEGEVsG (in vivo)
- ULK1 (unc-51 like autophagy activating kinase 1): S556 GLGCRLHsAPNLsDL (in vivo and in vitro)
- E2F1 (E2F transcription factor 1): S364 PLLSRMGsLRAPVDE (in vivo and in vitro)
- CDC25A (cell division cycle 25A): S279 VLKRPErsQEEsPPG in M-inducer_phosp (in vitro); S124 PALkRSHsDsLDHDI in M-inducer_phosp (in vivo and in vitro); S178 LFTQRQNsAPARMLs in M-inducer_phosp (in vitro); S293 GSTKrRKsMsGASPk in M-inducer_phosp (in vitro)
- TP53 (tumor protein p53): S37 NVLsPLPsQAMDDLM in TAD2 (in vitro); T18 EPPLsQEtFsDLWkL in P53_TAD (in vitro); S366 PGGsRAHssHLkskk (in vivo and in vitro); S20 PLsQEtFsDLWkLLP in P53_TAD (in vivo and in vitro); S378 skkGQstsRHkkLMF (in vitro); S15 PsVEPPLsQEtFsDL in P53_TAD (in vitro)
- PML (PML nuclear body scaffold): S117 ESLQRRLsVYRQIVD (in vivo and in vitro)
- H1-2 (H1.2 linker histone, cluster member): T92 ksLVskGtLVQTkGt in Linker_histone (in vitro); S55 VAAskErsGVsLAAL in Linker_histone (in vitro); T167 kPAAAtVtkkVAKsP (in vitro); S36 GGtPRkAsGPPVsEL (in vitro); S89 LGLksLVskGtLVQT in Linker_histone (in vitro)
- RB1 (RB transcriptional corepressor 1): S612 MyLsPVRsPKKKGsT (in vivo and in vitro)
- CDK11B (cyclin dependent kinase 11B): S752 QRVKRGtsPRPPEGG (in vivo and in vitro)
- PLIN3 (perilipin 3): Y251 ErLRQHAyEHSLGkL in Perilipin (in vivo and in vitro)
- BAIAP2L1 (BAR/IMD domain containing adaptor protein 2 like 1): S331 PSLQRsVsVAtGLNM (in vitro)
- MDM4 (MDM4 regulator of p53): S367 PDCRRtIsAPVVRPk (in vivo and in vitro); S342 SkLTHSLsTSDITAI (in vivo and in vitro)
- CHEK2 (checkpoint kinase 2): S33 tQsQGSSsQsQGIss (in vitro); S435 SEHRtQVsLkDQITS in Pkinase (in vitro); S19 sHGsSACsQPHGsVt (in vitro); S260 KRKFAIGsAREADPA in Pkinase (in vitro); S140 TDKYRTYsKKHFRIF in FHA (in vitro); S516 PQVLAQPstSRkRPR (in vivo and in vitro); S35 sQGSSsQsQGIssss (in vitro); T68 SsLEtVstQELYsIP (in vivo and in vitro); T387 LMRtLCGtPtyLAPE in Pkinase (in vivo and in vitro); S379 skILGEtsLMRtLCG in Pkinase (in vivo and in vitro); T432 PPFSEHRtQVsLkDQ in Pkinase (in vitro); S120 YWFGRDksCEYCFDE in FHA (in vitro); T225 DEYIMSktLGSGACG in Pkinase (in vitro); T383 GEtsLMRtLCGtPty in Pkinase (in vivo and in vitro)
- MAPT (microtubule associated protein tau): S262 NVKskIGstENLkHQ in Tubulin-binding (in vivo and in vitro)
- ELAVL1 (ELAV like RNA binding protein 1): T118 sGLPRTMtQkDVEDM in RRM_1 (in vivo and in vitro); S100 VSYARPSsEVIkDAN (in vivo and in vitro); S88 LNGLRLQskTIkVSY in RRM_1 (in vivo and in vitro)
- AURKB (aurora kinase B): S331 HPWVRANsRRVLPPS (in vitro)
- BLM (BLM RecQ like helicase): T182 sHFVRVStAQKSKKG in BLM_N (in vivo and in vitro)
- BECN1 (beclin 1): S93 ARMMstEsANsFTLI (in vivo and in vitro); S90 IPPARMMstEsANsF (in vivo and in vitro)
- PLIN2 (perilipin 2): Y232 TkLHSRAyQQALsRV in Perilipin (in vivo and in vitro)
- RBM28 (RNA binding motif protein 28): S122 RLIIRNLsFKCSEDD in RRM_1 (in vivo)
- BRCA1 (BRCA1 DNA repair associated): S988 PPLFPIksFVKTKCK (in vivo and in vitro)
- FOXM1 (forkhead box M1): S361 PLLPRVSsYLVPIQF (in vivo and in vitro)
- INCENP (inner centromere protein): S91 RRLSRRKsRssQLsS (in vivo and in vitro)
- CDC25C (cell division cycle 25C): S216 sGLyRsPsMPENLNR in M-inducer_phosp (in vitro)
- PSME3 (proteasome activator subunit 3): S247 EKIKRPRssNAETLy in PA28_beta (in vivo and in vitro)
- XRCC1 (X-ray repair cross complementing 1): S210 AsDPAGPsyAAATLQ (in vitro); T284 APtRtPAtAPVPARA (in vivo and in vitro); S184 EEDESANsLRPGALF (in vitro)
- PKM (pyruvate kinase M1/2): S100 tAtEsFAsDPILyRP in PK (in vivo and in vitro)
- VHL (von Hippel-Lindau tumor suppressor): S111 GtGRRIHsyRGHLWL in VHL (in vivo and in vitro)
